Target: ADCYAP1R1
Organism: Homo sapiens
Identifier: P41586
Protein name: Pituitary adenylate cyclase-activating polypeptide type I receptor

Regulation collected from pathway and interaction resources:
1. ADCYAP1 (Pituitary adenylate cyclase-activating polypeptide) activates ADCYAP1R1 [CellCall, CellChatDB, CellPhoneDB, CellTalkDB, DIP, Fantom5, Guide2Pharma, HINT, HPMR, HPRD, ICELLNET, KEGG, Ramilowski2015, Reactome, SIGNOR, Wang, connectomeDB2020, iTALK, scConnect; PMID 21350482, 10100920, 10583729, 11931347, 12488235, 16930633, 8253796, 8703026, 17470806, 32004469, 32047270, 32157248, 36385145]
2. VIP (VIP peptides) activates ADCYAP1R1 [CellCall, CellPhoneDB, CellTalkDB, Fantom5, Guide2Pharma, KEGG, Ramilowski2015, Reactome, connectomeDB2020, iTALK, scConnect; PMID 10583729, 11931347, 12488235, 16930633]
3. CALM1 (Calmodulin-1) acts on ADCYAP1R1 [CellTalkDB, Fantom5, HPRD, iTALK; PMID 20172594, 15670850]
4. ADM (Pro-adrenomedullin) acts on ADCYAP1R1 [CellTalkDB, Reactome; PMID 32196115]
5. ADM2 (Protein ADM2) acts on ADCYAP1R1 [CellTalkDB, Reactome; PMID 32196115]
6. AVP (Vasopressin-neurophysin 2-copeptin) acts on ADCYAP1R1 [CellTalkDB, Reactome; PMID 32196115]
7. CALCA (Calcitonin) acts on ADCYAP1R1 [CellTalkDB, Reactome; PMID 32196115]
8. CALCA (Calcitonin gene-related peptide 1) acts on ADCYAP1R1 [CellTalkDB, Reactome; PMID 32196115]
9. CALCB (Calcitonin gene-related peptide 2) acts on ADCYAP1R1 [CellTalkDB, Reactome; PMID 32196115]
10. CGA (Glycoprotein hormones alpha chain) activates ADCYAP1R1 [CellCall, CellTalkDB, KEGG, Reactome; PMID 32196115]
11. CRH (Corticotropin-releasing hormone) activates ADCYAP1R1 [CellTalkDB, KEGG, Reactome; PMID 32196115]
12. FSHB (Follitropin subunit beta) acts on ADCYAP1R1 [CellCall, CellTalkDB, Reactome; PMID 32196115]
13. GCG (Pro-glucagon) activates ADCYAP1R1 [CellCall, CellTalkDB, KEGG, Reactome; PMID 32196115]
14. GHRH (Somatoliberin) acts on ADCYAP1R1 [CellTalkDB, Reactome; PMID 32196115]
15. GIP (Gastric inhibitory polypeptide) activates ADCYAP1R1 [CellCall, CellTalkDB, KEGG, Reactome; PMID 32196115]
16. IAPP (Islet amyloid polypeptide) acts on ADCYAP1R1 [CellTalkDB, Reactome; PMID 32196115]
17. INSL3 (Insulin-like 3) acts on ADCYAP1R1 [CellTalkDB, Reactome; PMID 32196115]
18. LHB (Lutropin subunit beta) acts on ADCYAP1R1 [CellTalkDB, Reactome; PMID 32196115]
19. NPS (Neuropeptide S) acts on ADCYAP1R1 [CellTalkDB, Reactome; PMID 32196115]
20. POMC (Pro-opiomelanocortin) activates ADCYAP1R1 [CellCall, CellTalkDB, KEGG, Reactome; PMID 32196115]
21. PTH (Parathyroid hormone) acts on ADCYAP1R1 [CellTalkDB, Reactome; PMID 32196115]
22. PTH2 (Tuberoinfundibular peptide of 39 residues) acts on ADCYAP1R1 [CellTalkDB, Reactome; PMID 32196115]
23. PTHLH (Parathyroid hormone-related protein) acts on ADCYAP1R1 [CellTalkDB, Reactome; PMID 32196115]
24. RLN2 (Prorelaxin H2) acts on ADCYAP1R1 [CellTalkDB, Reactome; PMID 32196115]
25. RLN3 (Relaxin-3) acts on ADCYAP1R1 [CellTalkDB, Reactome; PMID 32196115]
26. SCT (Secretin) acts on ADCYAP1R1 [CellTalkDB, Reactome; PMID 32196115]
27. TSHB (Thyrotropin subunit beta) acts on ADCYAP1R1 [CellCall, CellTalkDB, Reactome; PMID 32196115]
28. Signalling regulators without a cited paper, each activates ADCYAP1R1: C1QL1, CDA, GPHB5, LCT, MZB1, NPPA, ZGLP1 [KEGG]
29. AR (Androgen receptor) regulates transcription of ADCYAP1R1 [HTRIdb; PMID 20610535]
30. E2F4 (Transcription factor E2F4) regulates transcription of ADCYAP1R1 [HTRIdb; PMID 17531812]

Intercellular roles and location: cell surface, extracellular, intracellular, plasma membrane, plasma membrane transmembrane, receptor, tight junction, transmembrane